Reaction: H2O + Benzyloxycarbonyl-Val-Leu-Arg-7-amino-4-methylcoumarin <-> Benzyloxycarbonyl-Val-Leu-Arg + 7-Amino-4-methylcoumarin (SABIO-RK)

Plasmodium falciparum: Cysteine endopeptidases (EC 3.4.22), Q9N6S8. Source: Characterization of native and recombinant falcipain-2, a principal trophozoite cysteine protease and essential hemoglobinase of Plasmodium falciparum (PMID 10887194).
  - H2O + Benzyloxycarbonyl-Val-Leu-Arg-7-amino-4-methylcoumarin => 7-Amino-4-methylcoumarin + Benzyloxycarbonyl-Val-Leu-Arg; tissue trophozoite; pH 5.5, 37 °C; kcat/Km(Benzyloxycarbonyl-Val-Leu-Arg-7-amino-4-methylcoumarin) 4.77e+04 M^-1 s^-1, concentration(unknown compound) 6e-10 to 7e-10 M, kcat 0.31 s^-1, Km(Benzyloxycarbonyl-Val-Leu-Arg-7-amino-4-methylcoumarin) 6.5e-06 M
  - Benzyloxycarbonyl-Val-Leu-Arg-7-amino-4-methylcoumarin + H2O => Benzyloxycarbonyl-Val-Leu-Arg + 7-Amino-4-methylcoumarin; tissue trophozoite; recombinant; pH 5.5, 37 °C; Km(Benzyloxycarbonyl-Val-Leu-Arg-7-amino-4-methylcoumarin) 3.07e-06 M, kcat/Km(Benzyloxycarbonyl-Val-Leu-Arg-7-amino-4-methylcoumarin) 6.19e+04 M^-1 s^-1, concentration(unknown compound) 1.4e-09 M, kcat 0.19 s^-1
Plasmodium vinckei: Cysteine endopeptidases (EC 3.4.22), Q8WQM3. Source: Critical role of amino acid 23 in mediating activity and specificity of vinckepain-2, a papain-family cysteine protease of rodent malaria parasites (PMID 12169096).
  - H2O + Benzyloxycarbonyl-Val-Leu-Arg-7-amino-4-methylcoumarin => 7-Amino-4-methylcoumarin + Benzyloxycarbonyl-Val-Leu-Arg